ndnf (ZFIN:ZDB-GENE-030131-207)
Organism: Danio rerio
Type: Gene Ontology causal activity model

Annotated activities:
- ndnf acts causally upstream of or within embryonic neurocranium morphogenesis [mutant phenotype: PMID 23559552]